3 reactions in ModelSEED biochemistry, ordered through shared intermediates.

1. rxn25470 | RXN-9244.c | Acetyl-CoA + Coniferol <=> CoA + Coniferyl acetate | dG'0 -1.5 +/- 0.6 kcal/mol (eQuilibrator)
2. rxn16771 | eugenol:NADP+ oxidoreductase (coniferyl acetate reducing) | NADPH + Coniferyl acetate => NADP + Acetate + Isoeugenol | EC 1.1.1.319; dG'0 -22.8 +/- 0.6 kcal/mol (eQuilibrator)
3. rxn23260 | eugenol synthase | NADPH + Coniferyl acetate => NADP + Acetate + Eugenol | EC 1.1.1.318; dG'0 -22.1 +/- 0.6 kcal/mol (eQuilibrator)

Name of this MetaCyc pathway: eugenol and isoeugenol biosynthesis
Classes: Cinnamate Biosynthesis; Phenylpropanoid Derivative Biosynthesis; Secondary Metabolite Biosynthesis